SHP-NR5A2 complex

Organism: Homo sapiens

Subunits:
Nuclear receptor subfamily 0 group B member 2 (NR0B2, UniProt Q15466). Acts as a transcriptional regulator. Acts as a negative regulator of receptor-dependent signaling pathways. Specifically inhibits transactivation of the nuclear receptor with whom it interacts. Inhibits transcriptional activity of NEUROD1 on E-box-containing promoter by interfering with the coactivation function of the p300/CBP-mediated trancription complex for NEUROD1.
Nuclear receptor subfamily 5 group A member 2 (NR5A2, UniProt O00482). Binds to the sequence element 5'-AACGACCGACCTTGAG-3' of the enhancer II of hepatitis B virus genes, a critical cis-element of their expression and regulation. May be responsible for the liver-specific activity of enhancer II, probably in combination with other hepatocyte transcription factors. Key regulator of cholesterol 7-alpha-hydroxylase gene (CYP7A) expression in liver. May also contribute to the regulation of pancreas-specific genes and play important roles in embryonic development.